SynGO synapse annotation of Prr7
GO-CAM causal activity model. Organism: Rattus norvegicus.
Rationale: Authors identified Prr7 in a proteomic study of the PSD fraction and developed a polyclonal antibody against it. They found that Prr7 is enriched in PSD fractions of the hippocampus and cerebral cortex. Purified Prr7 immunoprecipitated NR2B, NR1 and PSD-95 and pull-down assay shows direct interaction between Prr7 and PSD-95.. Experimental description: For PDS preparations used for the proteomic study forebrains of Wistar six-week-old rats were used. "The PRR7 antibody was generated by immunizing rabbits with a synthetic peptide, PRPWSYPRQAESDMSK, corresponding to residues 129-144 in mouse and rat PRR7, and residues 134-149 in the human form, respectively."
Gene products: Prr7

Annotated activities:
1. activity of Prr7 [cell fractionation, cell-based assay, confocal microscopy, direct assay, immunodetection assay, over expression analysis, qualitative western immunoblotting: PMID 15629447]
   occurs in: postsynaptic density, intracellular component (part of glutamatergic synapse (part of neocortex)) [PMID 15629447]
2. activity of Prr7 [cell fractionation, cell-based assay, confocal microscopy, direct assay, immunodetection assay, over expression analysis, qualitative western immunoblotting: PMID 15629447]
   occurs in: postsynaptic density, intracellular component (part of glutamatergic synapse (part of hippocampal formation)) [PMID 15629447]